MNXR205124: reaction in the MetaNetX namespace

Reaction: (10Z,13Z,16Z)-docosatrienoyl-CoA + 2 H(+) + sn-glycerol 3-phosphate = 1-Acylglycerol-3P-10,13,16-Docosa + CoA
Mass and charge balanced.
Compounds:
- (10Z,13Z,16Z)-docosatrienoyl-CoA (MNXM149266; chebi:74423), C43H68N7O17P3S, charge -4, SMILES CCCCC/C=C\C/C=C\C/C=C\CCCCCCCCC(=O)SCCNC(=O)CCNC(=O)[C@H](O)C(C)(C)COP(=O)([O-])OP(=O)([O-])OC[C@H]1O[C@@H](N2C=NC3=C2N=CN=C3N)[C@H](O)[C@@H]1OP(=O)([O-])[O-]
- H(+) (MNXM1; mnx:PROTON), H, charge 1, SMILES [H+]
- sn-glycerol 3-phosphate (MNXM66; chebi:57597), C3H7O6P, charge -2, SMILES O=P([O-])([O-])OC[C@H](O)CO
- 1-Acylglycerol-3P-10,13,16-Docosa (MNXM1560481; vmhM:M00437), C25H45O7P, charge 0, SMILES CCCCCC=CCC=CCC=CCCCCCCCCC(=O)OCC(O)COP(=O)(O)O
- CoA (MNXM727276; chebi:57287), C21H32N7O16P3S, charge -4, SMILES CC(C)(COP(=O)([O-])OP(=O)([O-])OC[C@H]1O[C@@H](N2C=NC3=C2N=CN=C3N)[C@H](O)[C@@H]1OP(=O)([O-])[O-])[C@@H](O)C(=O)NCCC(=O)NCCS

The same reaction in each source database:
- VMH HMR_0544: Glycerol 3-phosphate + cis,cis,cis-10,13,16-docosatrienoyl-CoA => 6 h + Coenzyme A + 1-Acylglycerol-3P-10,13,16-Docosa
